Pathway: putrescine degradation
Organism: Pseudomonas aeruginosa (strain ATCC 15692 / DSM 22644 / CIP 104116 / JCM 14847 / LMG 12228 / 1C / PRS 101 / PAO1)

Class: Amine and polyamine degradation

Sub-pathway: 4-aminobutanal from putrescine (transaminase route)
Member: Putrescine--pyruvate aminotransferase, gene spuC (PA0299), UniProt Q9I6J2, EC 2.6.1.113
  putrescine + pyruvate = 4-aminobutanal + L-alanine [RHEA:30707] PMID:12081945
  Cofactors: pyridoxal 5'-phosphate
  Evidence for the pathway: curator inference (PMID:12081945)
